Ovarian cancer stem cells: Critical roles in anti-tumor immunity
Ovarian cancer stem cells: Critical roles in anti-tumor immunity. Jing Ding, et al. Front Genet. 2022;13:998220. PMC9685611, F2

Therapy targeted at ovarian cancer stem cells. OCSC surface markers including SP Cells, ALDH+ CD133+, CD44+CD24+EPCAM+E-cadherin-, CD44+/MyD88+, CD44+; underlying signaling pathway including Wnt/β, Notch, Hedgehog, TGF-β; immune checkpoint inhibitor including CTLA4,PDL1,PDL-1 inhibitors; epigenetic therapy including EMT epithelial to mesenchymal transition.

Possible Homo sapiens genes, matched automatically to the figure's text: MT-CO1, CDH1, CD44, MYD88, CPE, CTLA4, HOTAIRM1, WDFY3-AS2
